Organism: Homo sapiens
Source: UbiBrowser, known E3 ligase substrates

Substrates (3):
- SQSTM1 (sequestosome 1): PMID 27880896
- NUP62 (nucleoporin 62): PMID 27880896
- XRCC5 (X-ray repair cross complementing 5): PMID 34837535

E3 family: RING
E3 ubiquitin ligase: RNF166 (ring finger protein 166)
